Organism: Homo sapiens

Regulation collected from pathway and interaction resources:
1. RIMBP2 (RIMS-binding protein 2) inhibits [this gene product] [LMPID, SIGNOR; PMID 10748113, 11988172]
2. TSPOAP1 (Peripheral-type benzodiazepine receptor-associated protein 1) inhibits [this gene product] [LMPID, SIGNOR; PMID 10748113, 11988172]
3. RIMBP3 (RIMS-binding protein 3A) inhibits [this gene product] [SIGNOR; PMID 11988172]
4. RIMBP3B (RIMS-binding protein 3B) inhibits [this gene product] [SIGNOR; PMID 11988172]
5. RIMBP3C (RIMS-binding protein 3C) inhibits [this gene product] [SIGNOR; PMID 11988172]
6. FOXP3 (Forkhead box protein P3) regulates transcription of [this gene product] [HTRIdb; PMID 20554955]
7. Binding partners, no direction known: FYN [DOMINO, SPIKE; PMID 17474147]; NCK1 [DOMINO, SPIKE; PMID 17474147]; RAPGEF4 [BioGRID, HPRD, SPIKE; PMID 11598134, 14660679, 16713569]

Intercellular roles and location: ecm, intracellular, plasma membrane, secreted

Target: RIMS2
Identifier: Q9UQ26
Protein name: Regulating synaptic membrane exocytosis protein 2